Organism: Aliivibrio fischeri (strain MJ11) (Vibrio fischeri)

Sub-pathway: L-leucine from 3-methyl-2-oxobutanoate
Step 1 of 4: 2-isopropylmalate synthase, gene leuA (VFMJ11_0283), UniProt B5FGH4, EC 2.3.3.13
  3-methyl-2-oxobutanoate + acetyl-CoA + H2O = (2S)-2-isopropylmalate + CoA + H(+) [RHEA:21524]
  Cofactors: Mn(2+)
  Location: Cytoplasm
  Function: Catalyzes the condensation of the acetyl group of acetyl-CoA with 3-methyl-2-oxobutanoate (2-ketoisovalerate) to form 3-carboxy-3-hydroxy-4-methylpentanoate (2-isopropylmalate).
  Evidence for the pathway: by sequence model
Step 2 of 4: 3-isopropylmalate dehydratase large subunit, gene leuC (VFMJ11_0281), UniProt B5FGH2, EC 4.2.1.33
  (2R,3S)-3-isopropylmalate = (2S)-2-isopropylmalate [RHEA:32287]
  Cofactors: [4Fe-4S] cluster
  Evidence for the pathway: by sequence model
Step 2 of 4: 3-isopropylmalate dehydratase small subunit, gene leuD (VFMJ11_0280), UniProt B5FGH1, EC 4.2.1.33
  (2R,3S)-3-isopropylmalate = (2S)-2-isopropylmalate [RHEA:32287]
  Evidence for the pathway: by sequence model

Pathway: L-leucine biosynthesis (amino-acid biosynthesis) in Aliivibrio fischeri (strain MJ11) (Vibrio fischeri).
